Riboflavin biosynthesis in Xanthomonas campestris pv. campestris (strain 8004)

Class: Cofactor biosynthesis

Sub-pathway: riboflavin from 2-hydroxy-3-oxobutyl phosphate and 5-amino-6-(D-ribitylamino)uracil
Step 1 of 2: 6,7-dimethyl-8-ribityllumazine synthase, gene ribH (XC_3537), UniProt Q4UQU3, EC 2.5.1.78
  (2S)-2-hydroxy-3-oxobutyl phosphate + 5-amino-6-(D-ribitylamino)uracil = 6,7-dimethyl-8-(1-D-ribityl)lumazine + phosphate + 2 H2O + H(+) [RHEA:26152]
  Function: Catalyzes the formation of 6,7-dimethyl-8-ribityllumazine by condensation of 5-amino-6-(D-ribitylamino)uracil with 3,4-dihydroxy-2-butanone 4-phosphate. This is the penultimate step in the biosynthesis of riboflavin.
  Evidence for the pathway: by sequence model
